Reaction: ATP + Glutamine + Indolebutyric acid <-> Diphosphate + AMP + (Indol-3-yl)butanoyl-glutamine (SABIO-RK)

Arabidopsis thaliana: Acid--amino-acid ligases (peptide synthases) (EC 6.3.2), GH3.15 (Q8GZ29). Source: Arabidopsis thaliana GH3.15 acyl acid amido synthetase has a highly specific substrate preference for the auxin precursor indole-3-butyric acid (PMID 29462792).
  - ATP + Glutamine + Indolebutyric acid => Diphosphate + AMP + (Indol-3-yl)butanoyl-glutamine; cofactor Mg2+; rate law Michaelis-Menten; recombinant; concentration(Glutamine) 0.025 M, concentration(ATP) 0.001 M, concentration(Indolebutyric acid) 0 to 0.01 M, kcat/Km(Indolebutyric acid) 313 M^-1 s^-1, concentration(unknown compound) 0.05 mg/ml, concentration(Mg2+) 0.003 M, kcat 0.165 ± 0.003333 s^-1, Km(Indolebutyric acid) 0.000527 ± 4.3e-05 M
  - ATP + Indolebutyric acid + Glutamine => AMP + Diphosphate + (Indol-3-yl)butanoyl-glutamine; cofactor Mg2+; rate law Michaelis-Menten; recombinant; concentration(unknown compound) 0.05 mg/ml, concentration(Mg2+) 0.003 M, kcat 0.2833 ± 0.01167 s^-1, kcat/Km(Glutamine) 159 M^-1 s^-1, concentration(ATP) 0.001 M, concentration(Indolebutyric acid) 0.01 M, concentration(Glutamine) 0 to 0.01 M, Km(Glutamine) 0.00178 ± 0.00019 M
  - Glutamine + ATP + Indolebutyric acid => (Indol-3-yl)butanoyl-glutamine + Diphosphate + AMP; cofactor Mg2+; rate law Michaelis-Menten; recombinant; kcat/Km(ATP) 2580 M^-1 s^-1, kcat 0.2167 ± 0.008333 s^-1, concentration(Indolebutyric acid) 0.01 M, concentration(unknown compound) 0.05 mg/ml, concentration(Glutamine) 0.025 M, concentration(Mg2+) 0.003 M, Km(ATP) 8.4e-05 ± 1.2e-05 M
  - Glutamine + Indolebutyric acid + ATP => AMP + (Indol-3-yl)butanoyl-glutamine + Diphosphate; cofactor Mg2+
  - Indolebutyric acid + Glutamine + ATP => AMP + (Indol-3-yl)butanoyl-glutamine + Diphosphate; cofactor Mg2+
  - Glutamine + ATP + Indolebutyric acid => (Indol-3-yl)butanoyl-glutamine + AMP + Diphosphate; cofactor Mg2+
  - ATP + Glutamine + Indolebutyric acid => AMP + Diphosphate + (Indol-3-yl)butanoyl-glutamine; cofactor Mg2+
  - ATP + Glutamine + Indolebutyric acid => (Indol-3-yl)butanoyl-glutamine + AMP + Diphosphate; cofactor Mg2+
  - Glutamine + ATP + Indolebutyric acid => Diphosphate + AMP + (Indol-3-yl)butanoyl-glutamine; cofactor Mg2+
  - Glutamine + ATP + Indolebutyric acid => (Indol-3-yl)butanoyl-glutamine + Diphosphate + AMP; cofactor Mg2+
  - ATP + Glutamine + Indolebutyric acid => (Indol-3-yl)butanoyl-glutamine + Diphosphate + AMP; cofactor Mg2+